RHEA:39267: 3-oxo-(15Z)-tetracosenoyl-CoA + NADPH + H(+) = (3R)-hydroxy-(15Z)-tetracosenoyl-CoA + NADP(+)

Left side:
- 3-oxo-(15Z)-tetracosenoyl-CoA [(15Z)-3-oxotetracosenoyl-CoA(4−)]: CHEBI:74071; formula C45H74N7O18P3S, charge -4; SMILES CCCCCCCC/C=C\CCCCCCCCCCCC(=O)CC(=O)SCCNC(=O)CCNC(=O)[C@H](O)C(C)(C)COP(=O)([O-])OP(=O)([O-])OC[C@H]1O[C@@H](n2cnc3c(N)ncnc32)[C@H](O)[C@@H]1OP(=O)([O-])[O-]
- NADPH [NADPH(4−)]: CHEBI:57783; formula C21H26N7O17P3, charge -4; SMILES NC(=O)C1=CN([C@@H]2O[C@H](COP(=O)([O-])OP(=O)([O-])OC[C@H]3O[C@@H](n4cnc5c(N)ncnc54)[C@H](OP(=O)([O-])[O-])[C@@H]3O)[C@@H](O)[C@H]2O)C=CC1
- H(+) [hydron]: CHEBI:15378; formula H, charge 1; SMILES [H+]
Right side:
- (3R)-hydroxy-(15Z)-tetracosenoyl-CoA [(3R,15Z)-3-hydroxytetracosenoyl-CoA(4−)]: CHEBI:76392; formula C45H76N7O18P3S, charge -4; SMILES CCCCCCCC/C=C\CCCCCCCCCCC[C@@H](O)CC(=O)SCCNC(=O)CCNC(=O)[C@H](O)C(C)(C)COP(=O)([O-])OP(=O)([O-])OC[C@H]1O[C@@H](n2cnc3c(N)ncnc32)[C@H](O)[C@@H]1OP(=O)([O-])[O-]
- NADP(+) [NADP(3−)]: CHEBI:58349; formula C21H25N7O17P3, charge -3; SMILES NC(=O)c1ccc[n+]([C@@H]2O[C@H](COP(=O)([O-])OP(=O)([O-])OC[C@H]3O[C@@H](n4cnc5c(N)ncnc54)[C@H](OP(=O)([O-])[O-])[C@@H]3O)[C@@H](O)[C@H]2O)c1
Reaction SMILES (left to right): CCCCCCCC/C=C\CCCCCCCCCCCC(=O)CC(=O)SCCNC(=O)CCNC(=O)[C@H](O)C(C)(C)COP(=O)([O-])OP(=O)([O-])OC[C@H]1O[C@@H](N2C=NC3=C2N=CN=C3N)[C@H](O)[C@@H]1OP(=O)([O-])[O-].NC(=O)C1=CN([C@@H]2O[C@H](COP(=O)([O-])OP(=O)([O-])OC[C@H]3O[C@@H](N4C=NC5=C4N=CN=C5N)[C@H](OP(=O)([O-])[O-])[C@@H]3O)[C@@H](O)[C@H]2O)C=CC1.[H+]>>CCCCCCCC/C=C\CCCCCCCCCCC[C@@H](O)CC(=O)SCCNC(=O)CCNC(=O)[C@H](O)C(C)(C)COP(=O)([O-])OP(=O)([O-])OC[C@H]1O[C@@H](N2C=NC3=C2N=CN=C3N)[C@H](O)[C@@H]1OP(=O)([O-])[O-].NC(=O)C1=CC=C[N+]([C@@H]2O[C@H](COP(=O)([O-])OP(=O)([O-])OC[C@H]3O[C@@H](N4C=NC5=C4N=CN=C5N)[C@H](OP(=O)([O-])[O-])[C@@H]3O)[C@@H](O)[C@H]2O)=C1
Status: approved, chemically balanced.
Gene Ontology function: GO:0141040 very-long-chain 3-oxoacyl-CoA reductase activity
Specific form of: a very-long-chain (3R)-3-hydroxyacyl-CoA + NADP(+) = a very-long-chain 3-oxoacyl-CoA + NADPH + H(+) (RHEA:48680)

Literature: PMID:12482854
